Organism: Haemophilus influenzae (strain ATCC 51907 / DSM 11121 / KW20 / Rd)

Member: Cysteine desulfurase IscS, gene iscS (HI_0378), UniProt Q57337, EC 2.8.1.7
  (sulfur carrier)-H + L-cysteine = (sulfur carrier)-SH + L-alanine [RHEA:43892]
  Cofactors: pyridoxal 5'-phosphate
  Location: Cytoplasm
  Evidence for the pathway: by sequence model

Pathway: iron-sulfur cluster biosynthesis (cofactor biosynthesis) in Haemophilus influenzae (strain ATCC 51907 / DSM 11121 / KW20 / Rd).
